Pathway: L-isoleucine biosynthesis
Organism: Nocardioides sp. (strain ATCC BAA-499 / JS614)

Class: Amino-acid biosynthesis

Sub-pathway: L-isoleucine from 2-oxobutanoate
Step 3 of 4: Dihydroxy-acid dehydratase, gene ilvD (Noca_3419), UniProt A1SM84, EC 4.2.1.9
  (2R)-2,3-dihydroxy-3-methylbutanoate => 3-methyl-2-oxobutanoate + H2O [RHEA:24809]
  (2R,3R)-2,3-dihydroxy-3-methylpentanoate => (S)-3-methyl-2-oxopentanoate + H2O [RHEA:27694]
  Cofactors: [2Fe-2S] cluster, Mg(2+)
  Evidence for the pathway: by sequence model
